Caption: Putative regulatory network of anthocyanin biosynthesis and monosaccharide transport across the tonoplast controlled by MdMYB6 and MdTMT1.
Paper: MdMYB6 regulates anthocyanin formation in apple both through direct inhibition of the biosynthesis pathway and through substrate removal. Haifeng Xu, et al. Hortic Res. 2020;7:72. PMC7195469, Fig. 10
Pathway figure: Putative regulatory network of anthocyanin biosynthesis and monosaccharide transport across the tonoplast controlled by MdMYB6 and MdTMT1
